MOK (renal tumor antigen)
Signalling relations curated in SPIKE. Organism: Homo sapiens.

Interacts with: NCK1 [PMID 17474147]; S100A3 (IP) [PMID 16061848]; GRB2 [PMID 17474147]